C1c-C8y:*-*:C1b+C2c+C6a-C1b+C8y+C8y; C5a-C8y:O5a+*-*+C8y:C1a+N1b-C1a+N5x; C6a-C8y:O6a+*-*+C8y:C1c+O6a-C8y+O1a; N1b-N5x:*-*:C2b+C5a-C8x+C8y
KEGG reaction class RC01178 (atom-type changes at the reaction centre, the different atoms and the matched atoms)

## Substrate-product pairs
2-(Hydroxymethyl)-3-(acetamidomethylene)succinate / 3-Hydroxy-4-hydroxymethyl-2-methylpyridine-5-carboxylate

## Reactions
3-Hydroxy-4-hydroxymethyl-2-methylpyridine-5-carboxylate + Oxygen + NADPH + H+ <=> 2-(Hydroxymethyl)-3-(acetamidomethylene)succinate + NADP+ (R04570)

## Pathways
Vitamin B6 metabolism (rn00750)
